MNXR97486: 6-deoxy-5-ketofructose 1-phosphate reductase

Reaction: NADH + 1-deoxy-D-threo-hexo-2,5-diulose 6-phosphate = 6-deoxy-5-ketomannitol 1-phosphate + NAD(+)
Not balanced or not checked.
Compounds:
- NADH (MNXM10; chebi:57945), C21H27N7O14P2, charge -2, SMILES NC(=O)C1=CN([C@@H]2O[C@H](COP(=O)([O-])OP(=O)([O-])OC[C@H]3O[C@@H](N4C=NC5=C4N=CN=C5N)[C@H](O)[C@@H]3O)[C@@H](O)[C@H]2O)C=CC1
- 1-deoxy-D-threo-hexo-2,5-diulose 6-phosphate (MNXM1974; chebi:58861), C6H9O8P, charge -2, SMILES CC(=O)[C@@H](O)[C@H](O)C(=O)COP(=O)([O-])[O-]
- 6-deoxy-5-ketomannitol 1-phosphate (MNXM6948; biggM:dkmp)
- NAD(+) (MNXM8; chebi:57540), C21H26N7O14P2, charge -1, SMILES NC(=O)C1=CC=C[N+]([C@@H]2O[C@H](COP(=O)([O-])OP(=O)([O-])OC[C@H]3O[C@@H](N4C=NC5=C4N=CN=C5N)[C@H](O)[C@@H]3O)[C@@H](O)[C@H]2O)=C1

The same reaction in each source database:
- BiGG DKFPR: Nicotinamide adenine dinucleotide + 6-deoxy-5-ketomannitol 1-phosphate = H+ + Nicotinamide adenine dinucleotide - reduced + 6-deoxy-5-ketofructose 1-phosphate
- ModelSEED rxn10493 (6-deoxy-5-ketofructose 1-phosphate reductase; DKFPR): NADH + H+ + 6-deoxy-5-ketofructose 1-phosphate = NAD + 6-deoxy-5-ketomannitol 1-phosphate
